Ortholog: tRNA-splicing endonuclease subunit Sen15
KEGG ortholog K15324
Symbol: TSEN15

## Diseases
- Pontocerebellar hypoplasia (H00897)

## Functional classification
- KEGG Orthology (KO) > Brite Hierarchies > Protein families: genetic information processing > Transfer RNA biogenesis
- Transfer RNA biogenesis > Eukaryotic type > tRNA spricing factors > tRNA splicing endonuclease complex

## Genes in model organisms
- Homo sapiens (human): TSEN15
- Mus musculus (house mouse): Tsen15
- Rattus norvegicus (rat): Tsen15
- Danio rerio (zebrafish): tsen15

## References
- Paushkin SV et al. Identification of a human endonuclease complex reveals a link between tRNA splicing and pre-mRNA 3' end formation. Cell 117:311-21 (2004) PMID:15109492
